Organism: Desulfovibrio salexigens DSM 2638
Source: RegPrecise 3
Regulator type: Transcription factor
Size: 3 genes in 1 operons
Method: comparative genomics reconstruction; positions are relative to the first gene's start codon

Regulated operons:
Operon Desal_0950-Desal_0949-Desal_0948
  Site: GCTTCAAACAGTGTTTTAATT at -37 (score 6.7)
  Desal_0950: transcriptional regulator, TetR family
  Desal_0949: efflux transporter, RND family, MFP subunit
  Desal_0948: acriflavin resistance protein

Regulon: DVU0057 regulon
Regulator family: TetR
Regulator locus tag: Desal_0950
Regulog: DVU0057 - Desulfovibrionales
